Biosynthesis of unsaturated fatty acids and Fatty acid elongation in Kluyveromyces lactis NRRL Y-1140
Subsystem of OptFlux repository model iOD907, a genome-scale metabolic model of Kluyveromyces lactis NRRL Y-1140. It holds 1 reaction and 1 gene.

reaction | equation | compartment | EC | gene rule | PMID
00375: R01274 C4 (Palmitoyl-CoA+H2O=>CoA+Hexadecanoicacid) | C00001 H2O + C00154 Palmitoyl-CoA -> C00010 CoA + C00249_Hexadecanoic acid_C16H32O2 | mitochondrial | 3.1.2.2 | TES1_KLULA_KLLA0E16523g | -